MNXR150128: flavonoid,NADPH:oxygen oxidoreductase (3'-hydroxylating)

Reaction: garbanzol (MNXM1368659) + H(+) (MNXM1) + O2 (MNXM735438) + NADPH (MNXM738702) = NADP(+) (MNXM5) + fustin (MNXM737954) + H2O (WATER)
Mass and charge balanced.
Compounds:
- garbanzol (MNXM1368659; chebi:27587), C15H12O5, charge 0, SMILES O=C1C2=CC=C(O)C=C2O[C@H](C2=CC=C(O)C=C2)[C@H]1O
- H(+) (MNXM1; mnx:PROTON), H, charge 1, SMILES [H+]
- O2 (MNXM735438; chebi:15379), O2, charge 0, SMILES O=O
- NADPH (MNXM738702; chebi:57783), C21H26N7O17P3, charge -4, SMILES NC(=O)C1=CN([C@@H]2O[C@H](COP(=O)([O-])OP(=O)([O-])OC[C@H]3O[C@@H](N4C=NC5=C4N=CN=C5N)[C@H](OP(=O)([O-])[O-])[C@@H]3O)[C@@H](O)[C@H]2O)C=CC1
- NADP(+) (MNXM5; chebi:58349), C21H25N7O17P3, charge -3, SMILES NC(=O)C1=CC=C[N+]([C@@H]2O[C@H](COP(=O)([O-])OP(=O)([O-])OC[C@H]3O[C@@H](N4C=NC5=C4N=CN=C5N)[C@H](OP(=O)([O-])[O-])[C@@H]3O)[C@@H](O)[C@H]2O)=C1
- fustin (MNXM737954; chebi:5202), C15H12O6, charge 0, SMILES O=C1C2=CC=C(O)C=C2O[C@H](C2=CC(O)=C(O)C=C2)[C@H]1O
- H2O (WATER; mnx:WATER), H2O, charge 0, SMILES [H]O[H]
EC numbers: 1.14.13.21 (Transferred entry: 1.14.14.82)

The same reaction in each source database:
- ModelSEED rxn07822 (flavonoid,NADPH:oxygen oxidoreductase (3'-hydroxylating); R08032): NADPH + O2 + H+ + Garbanzol = H2O + NADP + Fustin
